# citalopram
Type: synthetic organic, approved drug

Targets:
1. NET [SLC6A2] (inhibitor, inhibition; pKi 3.0; human; PMID 23168018)
2. SERT [SLC6A4] (inhibitor, inhibition, selective; pKi 8.4; human; PMID 18487050)